OptFlux repository model iTT548: Cell Envelope Biosynthesis
Organism: an organism that the file does not name
19 reactions and 17 genes.

reaction | equation | compartment | EC | gene rule | PMID
Acetyl-CoA:carbon-dioxide ligase (ADP-forming) | Acetyl-CoA + Carboxybiotin-carboxyl-carrier protein ⇌ Malonyl-CoA + Holo-[carboxylase] | cytoplasm | 6.4.1.2 | TTC0758 and TTC1408 and TTC1409 | -
glutamate racemase | L-Glutamate ⇌ D-Glutamate | cytoplasm | 5.1.1.3 | TTC1280 | -
UDP-N-acetylmuramoyl-L-alanine:D-glutamate ligase(ADP-forming) | D-Glutamate + Adenosine 5'-triphosphate (ATP) + UDP-N-acetylmuramoyl-L-alanine → Adenosine 5'-diphosphate (ADP) + Orthophosphate + Hydron + UDP-N-acetylmuramoyl-L-alanyl-D-glutamate | cytoplasm | 6.3.2.9 | TTC0717 | -
D-alanine:D-alanine ligase (ADP-forming) | 2 D-Alanine + Adenosine 5'-triphosphate (ATP) ⇌ Adenosine 5'-diphosphate (ADP) + Orthophosphate + Hydron + D-Alanyl-D-alanine | cytoplasm | 6.3.2.4 | TTC1223 | -
UDP-N-acetylmuramoyl-L-alanyl-D-glutamyl-meso-2,6-diaminoheptanedioate:D-alanyl-D- alanine ligase(ADP-forming) | Adenosine 5'-triphosphate (ATP) + UDP-N-acetylmuramoyl-L-alanyl-D-gamma-glutamyl-meso-2,6- diaminopimelate + D-Alanyl-D-alanine → Adenosine 5'-diphosphate (ADP) + Orthophosphate + Hydron + UDP-N-acetylmuramoyl-L-alanyl-D-glutamyl-6- carboxy-L-lysyl-D-alanyl- D-alanine | cytoplasm | 6.3.2.10 | TTC0714 | -
UTP:N-acetyl-alpha-D-glucosamine-1-phosphate uridylyltransferase | Uridine 5'-triphosphate (UTP) + Hydron + N-Acetyl-alpha-D-glucosamine 1-phosphate → UDP-N-acetyl-D-glucosamine + Diphosphate | cytoplasm | 2.7.7.23 | TTC0017 | -
UDP-N-acetyl-D-glucosamine 2-epimerase | UDP-N-acetyl-D-glucosamine → UDP-N-acetyl-D-mannosamine | cytoplasm | 5.1.3.14 | TTC0948 | -
Phosphoenolpyruvate:UDP-N-acetyl-D-glucosamine 1-carboxyvinyl-transferase | UDP-N-acetyl-D-glucosamine + Phosphoenolpyruvate → Orthophosphate + UDP-N-acetyl-3-(1-carboxyvinyl)-D-glucosamine | cytoplasm | 2.5.1.7 | TTC1854 | -
UDP-N-acetylmuramate:NADP+ oxidoreductase | Hydron + Reduced nicotinamide adenine dinucleotide phosphate (NADPH) + UDP-N-acetyl-3-(1-carboxyvinyl)-D-glucosamine → UDP-N-acetylmuramate + Nicotinamide adenine dinucleotide phosphate (NADP) | cytoplasm | 1.1.1.158 | TTC0721 | -
UDP-N-acetylmuramate:L-alanine ligase (ADP-forming) | L-Alanine + UDP-N-acetylmuramate + Adenosine 5'-triphosphate (ATP) → Adenosine 5'-diphosphate (ADP) + Orthophosphate + Hydron + UDP-N-acetylmuramoyl-L-alanine | cytoplasm | 6.3.2.8 | TTC0720 | -
UDP-N-acetyl-D-glucosamine:N-acetyl-alpha-D-muramyl(oyl-L-Ala-gamma-D-Glu-L-Lys-D-Ala- D-Ala)-diphosphoundecaprenol 4-beta-N-acetylglucosaminlytransferase | UDP-N-acetyl-D-glucosamine + MurAc(oyl-L-Ala-D-gamma-Glu-L-Lys-D-Ala-D- Ala)-diphospho- undecaprenol → Uridine 5'-diphosphate (UDP) + Undecaprenyl-diphospho-N-acetylmuramoyl-(N- acetylglucosamine)-L- alanyl-gamma-D-glutamyl-L-lysyl-D-alanyl-D-alanine, GlcNAc-(1->4)-Mur2Ac(oyl-L-Ala-gamma-D-Glu-L- Lys-D-Ala-D-Ala)- diphosphoundecaprenol | cytoplasm | 2.4.1.227 | TTC0719 | -
UDP-N-acetyl-D-glucosamine:undecaprenyl-diphospho-N-acetylmuramoyl-L-alanyl-gamma- D-glutamyl-meso-2,6-diaminopimeloyl-D-alanyl-D-alanine 4-beta-N-acetylglucosaminlytransferase | UDP-N-acetyl-D-glucosamine + Undecaprenyl-diphospho-N-acetylmuramoyl-L-alanyl-D- glutamyl-meso-2,6-diaminopimeloyl-D-alanyl-D-alanine → Hydron + Uridine 5'-diphosphate (UDP) + Undecaprenyl-diphospho-N-acetylmuramoyl- (N-acetylglucosamine)-L- alanyl-D-glutamyl-meso-2,6-diaminopimeloyl-D-alanyl-D-alanine | cytoplasm | 2.4.1.227 | TTC0719 | -
UDP-N-acetylmuramoyl-L-alanyl-gamma-D-glutamyl-meso-2,6-diaminopimeloyl-D-alanyl-D- alanine:undecaprenyl-phosphate phospho-N-acetylmuramoyl-pentapeptide-transferase | UDP-N-acetylmuramoyl-L-alanyl-D-glutamyl-6- carboxy-L-lysyl-D-alanyl- D-alanine + Undecaprenyl phosphate → Uridine 5'-monophosphate (UMP) + Undecaprenyl-diphospho-N-acetylmuramoyl-L-alanyl-D- glutamyl-meso-2,6-diaminopimeloyl-D-alanyl-D-alanine | cytoplasm | 2.7.8.13 | TTC0716 | -
UDP-N-acetylmuramoyl-L-alanyl-D-glutamyl-L-lysine:alanyl-D-alanine ligase (ADP-forming) | Adenosine 5'-triphosphate (ATP) + D-Alanyl-D-alanine + UDP-N-acetylmuramoyl-L-alanyl-gamma-D-glutamyl-L-lysine → Adenosine 5'-diphosphate (ADP) + Orthophosphate + UDPMurAc(oyl-L-Ala-D-gamma-Glu-L-Lys-D-Ala-D-Ala) | cytoplasm | 6.3.2.10 | TTC0714 | -
UDPMurAc(oyl-L-Ala-D-gamma-Glu-L-Lys-D-Ala-D-Ala):undecaprenyl-phosphate phospho-N- acetylmuramoyl-pentapeptide-transferase | UDPMurAc(oyl-L-Ala-D-gamma-Glu-L-Lys-D-Ala-D-Ala) + Undecaprenyl phosphate → Uridine 5'-monophosphate (UMP) + MurAc(oyl-L-Ala-D-gamma-Glu-L-Lys-D-Ala-D- Ala)-diphospho- undecaprenol | cytoplasm | 2.7.8.13 | TTC0716 | -
UDP-N-acetylmuramoyl-L-alanyl-D-glutamate:(L)-meso-2,6-diaminoheptanedioate gamma- ligase (ADP-forming) | Adenosine 5'-triphosphate (ATP) + UDP-N-acetylmuramoyl-L-alanyl-D-glutamate + meso-2,6-Diaminoheptanedioate → Adenosine 5'-diphosphate (ADP) + Orthophosphate + Hydron + UDP-N-acetylmuramoyl-L-alanyl-D-gamma-glutamyl-meso-2,6- diaminopimelate | cytoplasm | 6.3.2.13 | TTC1904 | -
D-Glucosamine 1-phosphate 1,6-phosphomutase | D-Glucosamine 6-phosphate ⇌ alpha-D-Glucosamine 1-phosphate | cytoplasm | 5.4.2.10 | TTC0691 | -
Acetyl-CoA:D-glucosamine-1-phosphate N-acetyltransferase | Acetyl-CoA + alpha-D-Glucosamine 1-phosphate → Hydron + Coenzyme A (CoA) + N-Acetyl-alpha-D-glucosamine 1-phosphate | cytoplasm | 2.3.1.157 | TTC0017 | -
undecaprenyl-diphosphate phosphohydrolase | H2O + di-trans,poly-cis-Undecaprenyl diphosphate → Orthophosphate + Hydron + Undecaprenyl phosphate | cytoplasm | 3.6.1.27 | TTC1814 | -